Source: MetaCyc pathway diagram

Processes:
1. (R)-amygdalin + H2O => D-glucopyranose + (R)-prunasin
   catalysed by: amygdalin hydrolase
2. (R)-prunasin + H2O => (R)-mandelonitrile + D-glucopyranose
   catalysed by: prunasin hydrolase (inhibited by castanospermine)
3. (R)-mandelonitrile => benzaldehyde + hydrogen cyanide
   catalysed by: (R)-mandelonitrile lyase (inhibited by diethylpyrocarbonate); mandelonitrile lyase (inhibited by benzoate, 4-hydroxybenzyl alcohol, benzyl alcohol)

The pathway described above is: amygdalin and prunasin degradation

Identifier: PWY-6011
